Caption: cAMP-phosphoinositide 3-kinase (PI3K)–extracellular signal-regulated protein kinases 1/2 (ERK1/2) pathway activated by the adenosine A2B receptor is important to dendritic cell inhibition and lesion development in mice infected by L. amazonensis. L. amazonensis infection leads to the accumulation of adenosine (ADO) in the extracellular environment that activates adenosine A2B receptor (A2B ADOR) on dendritic cells (DC). The following steps of this pathway are the activation of adenylate cyclase (AC) and consequent production of cAMP, activation of PI3K and, finally, the phosphorylation of ERK1/2. In order to identify this pathway, we used inhibitors that are showed in parenthesis. phospho-ERK1/2 is able to translocate to the nucleus to interacts with transcription factors that leads to the decrease of CD40 expression and IL-12p70 production. DC inhibited by L. amazonensis can decrease IFN-γ production by lymph node cells, resulting in the suppression of immune response and lesion development in mice.
Paper: Leishmania amazonensis-Induced cAMP Triggered by Adenosine A2B Receptor Is Important to Inhibit Dendritic Cell Activation and Evade Immune Response in Infected Mice. Amanda Braga Figueiredo, et al. Front Immunol. 2017;8:849. PMC5524897, F7
Pathway figure: cAMP-phosphoinositide 3-kinase (PI3K)–extracellular signal-regulated protein kinases 1/2 (ERK1/2) pathway activated by the adenosine A2B receptor is important to dendritic cell inhibition and lesion development in mice infected by L
